Pathway figure: Dicyanopyrazine: 10th Anniversary in Photoredox Catalysis
Paper: Dicyanopyrazine: 10th Anniversary in Photoredox Catalysis. Zuzana Burešová, et al. Chem Rec. 2025 Sep 04;25(10). PMC12521955, S12

Caption: A) Synthetic pathway toward polymeric catalyst iDTQ, B) Homo/heterogeneous oxidation and reduction processes catalyzed by DTQ and iDTQ either in batch or under continuous‐flow conditions
